didemethylcitalopram:oxygen oxidoreductase(deaminating)(flavin-containing)
KEGG reaction R08348

## Equation
Didemethylcitalopram + H2O + Oxygen <=> Citalopram aldehyde + Ammonia + Hydrogen peroxide

## Compounds
H2O (C00001, H2O)
Oxygen (C00007, O2)
Ammonia (C00014, NH3)
Hydrogen peroxide (C00027, H2O2)
Didemethylcitalopram (C16609, C18H17FN2O)
Citalopram aldehyde (C16612, C18H14FNO2)

## Pathways
Drug metabolism - cytochrome P450 (map00982)

## Enzymes
monoamine oxidase (EC 1.4.3.4)

## Orthologs
monoamine oxidase (MAO, aofH, K00274): human MAOA, MAOB
